Pathway figure: Dysregulation of LXR/RXR signalling pathway at P18 in Smn2B/− mice
Paper: Alterations in cardiac function correlate with a disruption in fatty acid metabolism in a mouse model of SMA. Nithya N Nair, et al. Hum Mol Genet. 2025 Mar 15;34(6). PMC11891873, F8
Text mining of the figure suggests these Homo sapiens genes: HADH, HADHA, NTSR1, RARA, RAB40B, RARB, RARG, LYVE1, TNC, TNN, TNR, TNXB, GATM, APOE

Caption: Dysregulation of LXR/RXR signalling pathway at P18 in Smn2B/− mice. Visual representation of LXR/RXR canonical signalling pathway generated by IPA. Pathway reflects known interactions between proteins as evidenced in hepatocytes and macrophage. This schematic diagram is obtained by conversion of overlaid datasets into fold-change ratios representing expression alteration in the Smn2B/− mouse model compared to its control using ingenuity pathway analysis. The blue represents predicted downregulation, red represents an upregulation in expression, orange represents a predicted upregulation, grey represents a change less than the 20% threshold, white represents proteins that are involved in the pathway but are not expressed in the dataset
